# guanidinoacetase
EC 3.5.3.2
Class: Hydrolases > Acting on carbon-nitrogen bonds, other than peptide bonds > In linear amidines
Systematic name: guanidinoacetate amidinohydrolase
Also called: glycocyaminase

Reaction
* guanidinoacetate + H2O = glycine + urea

Reactions in KEGG
* Guanidinoacetate + H2O <=> Glycine + Urea (R00775)

Substrates
* guanidinoacetate; H2O

Products
* glycine; urea

Comment
* Requires Mn2+.

History
* EC 3.5.3.2 created 1961

References
* ROCHE J et al. [On the specificity of certain bacterial deguanidases generating urea and on arginindihydrolase.] Biochim Biophys Acta 6:210-6 (1950) PMID:14791411
* Yorifuji T et al. Purification, crystallization and properties of Mn2+ dependent guanidoacetate amidinohydrolase from a Pseudomonas. Agric Biol Chem 41:959-966 (1977)
